Curated chemical-gene interactions, Comparative Toxicogenomics Database
Organism: Homo sapiens

The compound results in increased expression of mRNA:
- ACYP1, AKAP12, AKR1B10, ANKRD37, AQP3, ARLN, ATXN7L3B, BHLHE40, BLCAP, C14orf119, C17orf100, C4orf46, CITED2, DEGS1, DUSP5, EFCAB8, EID2, ENO2, FAM13A, FAM241A, FANCL, FASTKD5, FZD7, GLCE, GOLGA8A, GPNMB, H2AX, HILPDA, HNRNPH2, HNRNPH3, HOXD1, IDI1, INSIG2, KHDC4, KIAA1586, KLHL23, LENG8, LIN54, LINC00261, LIPG, LLPH, LPAR6, LUC7L3, MOAP1, MRPL50, NANOS1, NCBP2AS2, NDRG1, NFATC2IP, NR0B2, PFKFB3, PGRMC2, PLPP6, PNISR, PNMA1, PNN, PRRG1, PTGR1, PTGR3, RAB42, RBM12, RGCC, RRAGA, RSRP1, SERPINB9, SLC2A3, SLC2A3P1, SLC6A8, SNORA61, SPIN4, SPTSSA, SRSF5, STBD1, TAF7, TAFA5, TET1, TIMM10B, TMCC1, TP53INP2, TUBA4A, TUBB1, TUBB4B, UBQLN2, WDCP, ZFYVE26, ZIC2, ZNF33A, ZNF529, ZNF552 (PMID 22623647)
- AKR1C1, CXCL8, CXCR1, CYP1A1, DUSP1, GCLC, HMOX1, ICAM1, IL18, IL1A, IL1R2, MMP10, MMP3, NQO1, PTGS2, SERPINB3, TNF, TXNRD1 (PMID 30806763)
- ATF3, DNAJB4 (PMID 27965148)
- CCR7, IL1B (PMID 21697260)
- FBXO30, LIF (PMID 26198647)

The compound results in decreased expression of mRNA:
- AMZ2P1, APBB2, ARRDC3, ATF7IP, BAMBI, BROX, C5AR1, C5orf34, CARF, CCT6B, CDC20, CDC40, CLDN1, COLEC11, CXCL2, CXorf38, DDIT3, DNAJB1, DNAJC27, DUSP15, DYNLL2, ERO1B, FBXL20, FBXO36, FRK, GADD45B, GAN, GIN1, GPATCH11, GPATCH2, GPCPD1, H3C2, H3C4, HEMK2, HINT3, HS3ST3B1, HSPA1A, HSPA1B, HSPA4L, ID3, IKZF5, ING3, IRAK1BP1, JDP2, JMY, KLHL11, LPXN, LRIG3, LRRC8D, MAP3K13, NEXN, NR6A1, NSUN3, NUPR1, RLIM, RND1, SAMD4A, SDSL, SEPSECS, SESN3, SKIL, SLC17A2, SLC44A2, SLC51B, SLC67A2, SLC7A11, SMAD7, SMIM19, SOCS7, STK17B, TAGLN, TATDN3, TMEM169, TMEM170A, TNFRSF10B, TRIM50, TUFT1, YJU2B, ZBTB20, ZBTB37, ZFP69B, ZNF14, ZNF2, ZNF20, ZNF273, ZNF440, ZNF442, ZNF460, ZNF557, ZNF564, ZNF596, ZNF627, ZNF79, ZNF8 (PMID 22623647)
- NFE2L2 (PMID 31967339)
- PTGS2 (PMID 10783318)

The compound results in increased expression of protein:
- CD83 (PMID 21697260)
- ICAM1 (PMID 30806763)
- IL18 (PMID 23063874)

The compound results in decreased activity of protein:
- TPO (PMID 31629072)
- TYR (PMID 29621941)

The compound results in increased secretion of protein:
- CXCL8 (PMID 30806763)

The compound binds to protein:
- ESR1 (PMID 12598185)

The compound analog results in decreased expression of protein:
- ID1 (PMID 24910342)

The compound analog results in increased lipidation of protein:
- MAP1LC3A (PMID 24910342)

Interactions in context:
- the compound inhibits the reaction [[[MPO protein co-treated with Chlorides co-treated with Threonine co-treated with Hydrogen Peroxide] results in increased chemical synthesis of Acrolein] which results in increased phosphorylation of AKT1 protein] (PMID 26262998)
- the compound inhibits the reaction [TGFA protein results in increased expression of PTGS2 mRNA] (PMID 10783318)
- the compound binds to and results in decreased activity of TPO protein (PMID 26865668)

Effects on cell and tissue processes:
- the compound analog results in increased apoptotic process, in Mammary Glands, Human, Cell Line, Tumor (PMID 24910342)
- the compound analog results in decreased cell chemotaxis, in Mammary Glands, Human, Cell Line, Tumor (PMID 24910342)
- SR 144528 inhibits the reaction [the compound analog results in decreased cell chemotaxis], in Mammary Glands, Human, Cell Line, Tumor (PMID 24910342)
- the compound results in increased cell migration, in Myeloid Progenitor Cells, Cell Line, Tumor (PMID 27196738)
- the compound results in increased cell migration, in Langerhans Cells, Cell Line, Tumor (PMID 21697260)
- alpha-Tocopherol inhibits the reaction [the compound analog results in decreased cellular metabolic process], in Mammary Glands, Human, Cell Line, Tumor (PMID 24910342)
- [the compound analog co-treated with Rimonabant] results in decreased cellular metabolic process, in Mammary Glands, Human, Cell Line, Tumor (PMID 24910342)
- the compound analog results in decreased cellular metabolic process, in Mammary Glands, Human, Cell Line, Tumor (PMID 24910342)
- SR 144528 inhibits the reaction [the compound analog results in decreased cellular metabolic process], in Mammary Glands, Human, Cell Line, Tumor (PMID 24910342)
- the compound results in decreased glutathione biosynthetic process, in THP-1 Cells (PMID 30806763)
- the compound affects melanin biosynthetic process, in Melanocytes, Cells, Cultured (PMID 29621941)
- [the compound affects melanin biosynthetic process] which results in decreased abundance of Melanins, in Melanocytes, Cells, Cultured (PMID 29621941)
- the compound analog results in increased protein lipidation, in Mammary Glands, Human, Cell Line, Tumor (PMID 24910342)
- [the compound analog results in increased protein lipidation] which results in increased lipidation of MAP1LC3A protein, in Mammary Glands, Human, Cell Line, Tumor (PMID 24910342)
- the compound results in increased reactive oxygen species biosynthetic process, in THP-1 Cells (PMID 30806763)
- the compound analog affects reactive oxygen species metabolic process, in Mammary Glands, Human, Cell Line, Tumor (PMID 24910342)
- [the compound analog affects reactive oxygen species metabolic process] which results in increased abundance of Reactive Oxygen Species, in Mammary Glands, Human, Cell Line, Tumor (PMID 24910342)
- SR 144528 inhibits the reaction [[the compound analog affects reactive oxygen species metabolic process] which results in increased abundance of Reactive Oxygen Species], in Mammary Glands, Human, Cell Line, Tumor (PMID 24910342)

Compound: resorcinol (MeSH C031389)
